Automatic matches of the figure's words to Homo sapiens gene names (unchecked): GSK3B

Caption: Schematic diagram of the mechanism of Cur in OS-induced osteoblasts’ dysfunction.
Paper: Curcumin Protects Osteoblasts From Oxidative Stress-Induced Dysfunction via GSK3β-Nrf2 Signaling Pathway. Xumin Li, et al. Front Bioeng Biotechnol. 2020;8:625. PMC7308455, FIGURE 6
Pathway figure: Mechanism of Cur in OS-induced osteoblasts’ dysfunction
